Pathway figure: In-Silico Patterning of Vascular Mesenchymal Cells in Three Dimensions
Paper: In-Silico Patterning of Vascular Mesenchymal Cells in Three Dimensions. Tal Danino, et al. PLoS One. 2011;6(5):e20182. PMC3102094, F1
Automatic matches of the figure's words to Homo sapiens gene names (unchecked): SMAD6, SMAD9, SMAD7, BMP2, SMAD3, SMAD5, MGP, SMAD4, SMAD1, SMAD2

Caption: The binding of a BMP-2 dimer to receptors R and S stimulates production of BMP-2 and MGP, while the inding of MGP to BMP-2 outside of the cell prevents this process. The production of BMP-2 occurs via the Smad signalling pathway and the production of MGP occurs through an unknown pathway.
